PDK-2
Homo sapiens, Phospho.ELM

Substrates and sites (1):
- SGK1 (serum/glucocorticoid regulated kinase 1): T256 ENIEHNSTTSTFCGTPEYLAP; S422 KEAAEAFLGFSYAPPTDSFL; PMID 10191262
